Organism: Burkholderia vietnamiensis (strain G4 / LMG 22486) (Burkholderia cepacia (strain R1808))

Sub-pathway: protoheme from protoporphyrin-IX
Step 1 of 1: Ferrochelatase, gene hemH (Bcep1808_0707), UniProt A4JBR6, EC 4.98.1.1
  heme b + 2 H(+) = protoporphyrin IX + Fe(2+) [RHEA:22584]
  Location: Cytoplasm
  Evidence for the pathway: by sequence model

Pathway: protoheme biosynthesis (porphyrin-containing compound metabolism) in Burkholderia vietnamiensis (strain G4 / LMG 22486) (Burkholderia cepacia (strain R1808)).
